Curated chemical-gene interactions, Comparative Toxicogenomics Database
Organism: Gallus gallus

Interactions in context:
- OVAL protein results in increased abundance of the compound (PMID 23642096)

Compound: Thromboxane B2 (MeSH D013929)
